# 4-sulfomuconolactone hydrolase
KEGG ortholog K20990
EC: 3.1.1.92

Reactions catalysed
- 4-Sulfolactone + H2O <=> HSO3- + 2-Maleylacetate + H+ (R05420)

Pathways
- Aminobenzoate degradation (map00627)
- Microbial metabolism in diverse environments (map01120)

Functional classification
- Enzymes > 3. Hydrolases > 3.1  Acting on ester bonds > 3.1.1  Carboxylic-ester hydrolases > 3.1.1.92  4-sulfomuconolactone hydrolase

References
- Halak S et al. 4-sulfomuconolactone hydrolases from Hydrogenophaga intermedia S1 and Agrobacterium radiobacter S2. J Bacteriol 189:6998-7006 (2007) doi:10.1128/JB.00611-07
